glyoxylate cycle (GLYOXYLATE-BYPASS)

Organism: Pseudomonas aeruginosa PAO1
Source: PAMDB

Proteins:
2-methylcitrate synthase (prpC, PA0795); Citrate synthase (gltA, PA1580); Aconitate hydratase 2 (acnB, PA1787); Isocitrate lyase (aceA, PA2634); Aconitate hydratase 1 (acnA, PA1562); Malate synthase G (glcB, PA0482); probable aconitate hydratase probable aconitase (PA0794); probable L-malate dehydrogenase; NADPH-dependent delta1-piperideine-2-carboxylate/delta1-pyrroline-2-carboxylate reductase (dpkA, PA1252)

Metabolites:
Hydrogen ion; Water; NADH; NAD+; coenzyme A; acetyl-CoA; glyoxylate; oxaloacetate; (S)-malate; succinate; cis-aconitate; citrate; D-threo-isocitrate